Protein: Cryab (crystallin, alpha B)
Species: Rattus norvegicus
Database: PhosphoSitePlus regulatory sites
Protein type: Chaperone; Heat shock protein
UniProt: P23928

Modified sites with a known effect (4):
- S19 phosphorylation: RPFFPFHsPSRLFDQ | domain Crystallin | function: protein degradation; intracellular localization; phosphorylation | process: apoptosis, altered; signaling pathway regulation | note: localization of phosphorylated alpha-BCs in the diabetic  retina | PMID 12574148; 22870022; 24159092; 27851782; 33220080
- S45 phosphorylation: FSTATSLsPFYLRPP | domain Crystallin | function: protein degradation; intracellular localization; phosphorylation | process: apoptosis, altered; cytoskeletal reorganization; signaling pathway regulation | note: localization of phosphorylated alpha-BCs in the diabetic  retina; regulates the dentritic functions of HspB5 | PMID 12574148; 22870022; 24159092; 33220080
- S59 phosphorylation: PSFLRAPsWIDTGLS | function: protein degradation; intracellular localization; activity, inhibited; phosphorylation | process: apoptosis, altered; cytoskeletal reorganization; signaling pathway regulation | note: localization of phosphorylated alpha-BCs in the diabetic  retina; regulates the dentritic functions of HspB5 | PMID 12574148; 17993600; 22870022; 24159092; 33220080
- T170 O-GlcNAc: REEKPAVtAAPKK__ | function: protein degradation; molecular association, regulation; intracellular localization; phosphorylation | protein binding: HSP27 (induced) | PMID 23543138; 8639509
